Organism: Bos taurus
Type: enzyme
EC: 3.6.1.62
General function: Involved in hydrolase activity
Specific function: Probably mediates the hydrolysis of some nucleoside diphosphate derivatives.

Associated metabolites
Magnesium; Manganese

Protein: Nucleoside diphosphate-linked moiety X motif 17 (gene NUDT17, UniProt A4FUG7, BMDBP00489)